Glycine biosynthesis: steps and enzymes across species

Class: Amino-acid biosynthesis. Curated in 756 organisms.

Members:
- 2-Hydroxyacid oxidase 1 (EC 1.1.3.15, 1.2.3.5), 3 proteins: a (2S)-2-hydroxycarboxylate + O2 = a 2-oxocarboxylate + H2O2; glycolate + O2 = glyoxylate + H2O2; glyoxylate + O2 + H2O = oxalate + H2O2 + H(+); 2-hydroxyhexadecanoate + O2 = 2-oxohexadecanoate + H2O2; 2-hydroxyoctanoate + O2 = 2-oxooctanoate + H2O2

Sub-pathway: glycine from L-allo-threonine
Step 1 of 1:
- Low specificity L-threonine aldolase (EC 4.1.2.48), 1 protein: L-threonine = acetaldehyde + glycine; L-allo-threonine = acetaldehyde + glycine

Sub-pathway: glycine from L-serine
Step 1 of 1:
- Serine hydroxymethyltransferase (EC 2.1.2.1), 677 proteins: (6R)-5,10-methylene-5,6,7,8-tetrahydrofolate + glycine + H2O = (6S)-5,6,7,8-tetrahydrofolate + L-serine
- Serine hydroxymethyltransferase (EC 2.1.2.-), 38 proteins
- Serine hydroxymethyltransferase 1 (EC 2.1.2.1), 34 proteins: (6R)-5,10-methylene-5,6,7,8-tetrahydrofolate + glycine + H2O = (6S)-5,6,7,8-tetrahydrofolate + L-serine
- Serine hydroxymethyltransferase 2 (EC 2.1.2.1), 34 proteins: (6R)-5,10-methylene-5,6,7,8-tetrahydrofolate + glycine + H2O = (6S)-5,6,7,8-tetrahydrofolate + L-serine
- Serine hydroxymethyltransferase 3 (EC 2.1.2.1), 4 proteins: (6R)-5,10-methylene-5,6,7,8-tetrahydrofolate + glycine + H2O = (6S)-5,6,7,8-tetrahydrofolate + L-serine
- Serine hydroxymethyltransferase 4 (EC 2.1.2.1), 1 protein: (6R)-5,10-methylene-5,6,7,8-tetrahydrofolate + glycine + H2O = (6S)-5,6,7,8-tetrahydrofolate + L-serine
- Serine hydroxymethyltransferase (EC 2.1.2.1, 4.1.2.48), 1 protein: (6R)-5,10-methylene-5,6,7,8-tetrahydrofolate + glycine + H2O = (6S)-5,6,7,8-tetrahydrofolate + L-serine; L-threonine = acetaldehyde + glycine; L-allo-threonine = acetaldehyde + glycine
- Serine hydroxymethyltransferase (EC 2.1.2.-, 4.1.2.49), 1 protein: 5,10-methylenetetrahydromethanopterin + glycine + H2O = 5,6,7,8-tetrahydromethanopterin + L-serine; L-allo-threonine = acetaldehyde + glycine

Sub-pathway: glycine from glyoxylate
Step 1 of 1:
- Alanine--glyoxylate aminotransferase 1 (EC 2.6.1.44), 1 protein: glyoxylate + L-alanine = glycine + pyruvate
- Glutamate--glyoxylate aminotransferase 1 (EC 2.6.1.4, 2.6.1.2, 2.6.1.44, 2.6.1.-), 1 protein: L-alanine + 2-oxoglutarate = pyruvate + L-glutamate; glyoxylate + L-alanine = glycine + pyruvate; glycine + 2-oxoglutarate = glyoxylate + L-glutamate
